Type: synthetic organic

Targets:
mitogen-activated protein kinase 8 [MAPK8] (inhibitor, inhibition; pIC50 5.7; human; PMID 36826833)
mitogen-activated protein kinase 9 [MAPK9] (inhibitor, irreversible inhibition; pIC50 7.2; human; PMID 36826833)

Ligand: YL5084